Pathway: dimethylallyl diphosphate biosynthesis
Organism: Mesocricetus auratus (Golden hamster)

Class: Isoprenoid biosynthesis

Sub-pathway: dimethylallyl diphosphate from isopentenyl diphosphate
Step 1 of 1: Isopentenyl-diphosphate Delta-isomerase 1, gene IDI1, UniProt O35586, EC 5.3.3.2
  isopentenyl diphosphate = dimethylallyl diphosphate [RHEA:23284]
  Cofactors: Mg(2+)
  Location: Peroxisome
  Evidence for the pathway: by similarity
